Candidate Mus musculus genes, from OCR of the figure and alias matching: Hcx, mct1, Arnt

Caption: Hypoxia induces a HIF-1-mediated signaling cascade that results nuclear translocation of HIF-1α and activation of hypoxia-regulated genes, including GLUT1, MCT1/4 and CAIX. Cells reprogram their metabolism to engage the glycoytic pathway, a “glycolytic switch” that results in increased production and export of lactate, leading to a decline in pHe. One consequence of extracellular acidification is the disruption of the intracellular pH (pHi), a decrease in which rapidly affects basic cellular functions. The overexpression of CAIX in hypoxia catalyzes the hydrolysis of CO2 to HCO3− and H+ in the extracellular microenvironment. The HCO3− is actively transported into the cancer cell, thereby regulating pHi and maintaining cell survival. The H+ participate in the generation of an increasingly acidic extracellular space, promoting tumor cell invasiveness. Inhibition of CAIX catalytic activity using monoclonal antibodies or specific small molecule inhibitors prevent the production of these enzymatic metabolites, leading to decreased survival and reduced invasive capacity.
Paper: Recent Developments in Targeting Carbonic Anhydrase IX for Cancer Therapeutics. Paul C. McDonald, et al. Oncotarget. 2012 Jan;3(1):84-97. PMC3292895, F1
Pathway figure: Recent Developments in Targeting Carbonic Anhydrase IX for Cancer Therapeutics
